Curated chemical-gene interactions, Comparative Toxicogenomics Database
Organism: organism not stated

The compound binds to protein:
- AR (PMID 25349334)

Compound: 4,4'-dihydroxystilbene (MeSH C010118)
